SH3PXD2A: innate immunity interactions
Curated in InnateDB. Organism: Homo sapiens.

- ADAM15 interacts with SH3PXD2A (physical association). filter binding, PMID 16374509; phage display, PMID 16374509; pull down, epithelial cell, breast adenocarcinoma cell line, PMID 18296648; affinity chromatography technology, PMID 18296648
- SH3PXD2A interacts with ELAVL1 (physical association; SH3PXD2A rna). anti bait coimmunoprecipitation, epithelial cell, cervical cancer cell line, PMID 19322201